Causal activity model. Organism: Danio rerio.

1. Wnt receptor activity, enabled by lrp6 [evidence: PMID 23987510]
   is causally upstream of or within, positive effect (+) step 2 (canonical Wnt signaling pathway) [mutant phenotype: ZFIN:ZDB-PUB-130905-3]

2. canonical Wnt signaling pathway
   part of: dorsal/ventral axis specification [ZFIN:ZDB-PUB-130905-3]

Gene products: lrp6

Model: ZDB-PUB-130905-3